Reaction: L-Cysteine + 2-Mercaptoethanol <-> Hydrogen sulfide + S-(2-Hydroxyethyl)-L-cysteine (SABIO-RK)

Trypanosoma cruzi: cystathionine beta-synthase (EC 4.2.1.22), CBS6 (Q9BKB2), CBS5 (Q9BH24). Source: Characterization of transsulfuration and cysteine biosynthetic pathways in the protozoan hemoflagellate, Trypanosoma cruzi. Isolation and molecular characterization of cystathionine beta-synthase and serine acetyltransferase from Trypanosoma (PMID 11106665).
  - L-Cysteine + 2-Mercaptoethanol => Hydrogen sulfide + S-(2-Hydroxyethyl)-L-cysteine; tissue epimastigote; recombinant; pH 8; concentration(2-Mercaptoethanol) 0 to 0.02 M, concentration(L-Cysteine) 0 to 0.01 M, Km(L-Cysteine) 0.0024 ± 0.0005 M, Km(2-Mercaptoethanol) 0.026 ± 0.009 M